FPR1: pathway-derived functional interactions
Reactome functional interaction network. Organism: Homo sapiens.

- FPR1 is functionally linked, without direction, to [same complex, shared input] GNAI1, GNAI2, GNAI3, GNAT3, GNB1, GNG2, PLAUR.
- FPR1 is inhibited by (-) [inhibition] GPSM1, GPSM3.